ADD3 mutation
KEGG variant 120v1, Homo sapiens
Type: Loss of function
Gene: ADD3  gamma-adducin isoform a

[Variations]
- mutations; OmimVar: 601568

[Networks]
- Cytoskeleton in neurons (nt06541)

[Diseases]
- Spastic quadriplegic cerebral palsy (H01097)

[References]
- Kruer MC et al. Mutations in gamma adducin are associated with inherited cerebral palsy. Ann Neurol 74:805-14 (2013) PMID:23836506
